Pathway: adenosylcobalamin biosynthesis
Organism: Salmonella schwarzengrund (strain CVM19633)

Class: Cofactor biosynthesis

Member: Cobalt transport protein CbiN, gene cbiN (SeSA_A2191), UniProt B4TZQ1
  Location: Cell inner membrane; Multi-pass membrane protein
  Function: Part of the energy-coupling factor (ECF) transporter complex CbiMNOQ involved in cobalt import.
  Evidence for the pathway: by sequence model
Member: Cobyric acid synthase, gene cobQ (SeSA_A2188), UniProt B4TZP8
  Function: Catalyzes amidations at positions B, D, E, and G on adenosylcobyrinic A,C-diamide. NH(2) groups are provided by glutamine, and one molecule of ATP is hydrogenolyzed for each amidation.
  Evidence for the pathway: by sequence model

Sub-pathway: precorrin-2 from uroporphyrinogen III
Step 1 of 1: Siroheme synthase, gene cysG (SeSA_A3675), UniProt B4TY38, EC 2.1.1.107, 1.3.1.76, 4.99.1.4
  uroporphyrinogen III + 2 S-adenosyl-L-methionine = precorrin-2 + 2 S-adenosyl-L-homocysteine + H(+) [RHEA:32459]
  precorrin-2 + NAD(+) = sirohydrochlorin + NADH + 2 H(+) [RHEA:15613]
  siroheme + 2 H(+) = sirohydrochlorin + Fe(2+) [RHEA:24360]
  Function: Multifunctional enzyme that catalyzes the SAM-dependent methylations of uroporphyrinogen III at position C-2 and C-7 to form precorrin-2 via precorrin-1. Then it catalyzes the NAD-dependent ring dehydrogenation of precorrin-2 to yield sirohydrochlorin. Finally, it catalyzes the ferrochelation of sirohydrochlorin to yield siroheme.
  Evidence for the pathway: by sequence model

Sub-pathway: sirohydrochlorin from precorrin-2
Step 1 of 1: Siroheme synthase, gene cysG (SeSA_A3675), UniProt B4TY38, EC 2.1.1.107, 1.3.1.76, 4.99.1.4
  uroporphyrinogen III + 2 S-adenosyl-L-methionine = precorrin-2 + 2 S-adenosyl-L-homocysteine + H(+) [RHEA:32459]
  precorrin-2 + NAD(+) = sirohydrochlorin + NADH + 2 H(+) [RHEA:15613]
  siroheme + 2 H(+) = sirohydrochlorin + Fe(2+) [RHEA:24360]
  Function: Multifunctional enzyme that catalyzes the SAM-dependent methylations of uroporphyrinogen III at position C-2 and C-7 to form precorrin-2 via precorrin-1. Then it catalyzes the NAD-dependent ring dehydrogenation of precorrin-2 to yield sirohydrochlorin. Finally, it catalyzes the ferrochelation of sirohydrochlorin to yield siroheme.
  Evidence for the pathway: by sequence model

Sub-pathway: cob(II)yrinate a,c-diamide from sirohydrochlorin (anaerobic route)
Step 6 of 10: Cobalt-precorrin-5B C(1)-methyltransferase, gene cbiD (SeSA_A2201), UniProt B4TZR1, EC 2.1.1.195
  Co-precorrin-5B + S-adenosyl-L-methionine = Co-precorrin-6A + S-adenosyl-L-homocysteine [RHEA:26285]
  Evidence for the pathway: by sequence model

Sub-pathway: adenosylcobalamin from cob(II)yrinate a,c-diamide
Step 7 of 7: Adenosylcobinamide-GDP ribazoletransferase, gene cobS (SeSA_A2186), UniProt B4TZP6, EC 2.7.8.26
  alpha-ribazole + adenosylcob(III)inamide-GDP = adenosylcob(III)alamin + GMP + H(+) [RHEA:16049]
  alpha-ribazole 5'-phosphate + adenosylcob(III)inamide-GDP = adenosylcob(III)alamin 5'-phosphate + GMP + H(+) [RHEA:23560]
  Cofactors: Mg(2+)
  Location: Cell inner membrane; Multi-pass membrane protein
  Evidence for the pathway: by sequence model
